Candidate Drosophila melanogaster genes, from OCR of the figure and alias matching: imd, dap, Dredd

Caption: IMD signaling pathway. This pathway is preferentially triggered by DAP-type peptidoglycan, common to Gram-negative bacteria and certain Gram-positives, especially Bacillus spp. DAP-type peptidoglycan can be recognized by different receptors, depending on its location and size. Large insoluble peptidoglycan is recognized on the cell surface by PGRP-LCx, while smaller peptidoglycan fragments, like TCT, can be recognized at the cell surface by a ligand-induced dimer of PGRP-LCx and PGRP-LCa. In addition, DAP-type peptidoglycan that reaches the cytosol can trigger another receptor, PGRP-LE. Both PGRP-LC and PGRP-LE trigger a similar intracellular signal transduction pathway, as outlined here, that culminates in the activation of the NF-κB precursor Relish. In addition, recognition of intracellular DAP-type peptidoglycan by PGRP-LE also triggers an autophagic response, which is important in the protection against intracellular bacteria.
Paper: Specificity and signaling in the Drosophila immune response. N Silverman, et al. Invertebrate Surviv J. ;6(2):163-174. PMC3101770, F2
Pathway figure: IMD signaling pathway
